Pathway figure: Main components of RAAS pathway active in small bowel (SB) Crohn’s disease (left) compared to non-IBD (right)
Paper: Reduced expression of COVID-19 host receptor, ACE2 is associated with small bowel inflammation, more severe disease, and response to anti-TNF therapy in Crohn’s disease. Alka A. Potdar, et al. medRxiv. 2020 Apr 23:2020.04.19.20070995. PMC7276052, F7
Automatic matches of the figure's words to Homo sapiens gene names (unchecked): ACE2, ACE, SLC6A19

Caption: Main components of RAAS pathway active in small bowel (SB) Crohn’s disease (left) compared to non-IBD (right). We hypothesize that ACE2 downregulation in CD leads to low expression of SLC6A19 and hence, low tryptophan, tipping the balance towards an axis of inflammation and fibrosis. Restoration of ACE2 levels leads to homeostasis which can be disrupted by SARS-COV-2 virus uptake in COVID-19. This figure is adapted from prior literature on RAAS pathway (11,35,41,42). AT1R: Angiotensin 1 receptor, MAS: MAS receptor.
